17alpha-Hydroxypregnenolone acetaldehyde-lyase
KEGG reaction R08516

Equation
17alpha-Hydroxypregnenolone <=> Dehydroepiandrosterone + Acetaldehyde

Pathways
Steroid hormone biosynthesis
Metabolic pathways

Modules
M00110
C19/C18-Steroid hormone biosynthesis, pregnenolone => androstenedione => estrone
